The biosynthetic pathways of tRNA s2U34 in all domains of life
Biosynthesis of Sulfur-Containing tRNA Modifications: A Comparison of Bacterial, Archaeal, and Eukaryotic Pathways. Mirela Čavužić, et al. Biomolecules. 2017 Mar;7(1):27. PMC5372739, F4

The biosynthetic pathways of tRNA s2U34 in all domains of life. (A) In E. coli, the pathway is Fe–S cluster independent, and the sulfur transfer involves persulfide enzyme adducts; (B) B. subtilis uses a truncated pathway that is Fe–S cluster independent; (C) The yeast mitochondrial pathway may resemble the B. subtilis pathway; (D) The yeast cytosolic pathway is Fe–S cluster dependent, and the sulfur transfer involves persulfide and thiocarboxylate enzyme adducts; (E) The archaeal pathway may resemble the yeast cytosolic pathway.
